Adh1, alcohol dehydrogenase 1 (class I) (Mus musculus)
======================================================

Lipid-related gene in the LIPID MAPS Proteome Database (LMP002248). Gene ID 11522. UniProt P00329.

Synonyms: ADH-AA; AI194826; Adh-1; Adh-1-t; Adh-1e; Adh-1t; Adh-3e; Adh1-e; Adh1-t; Adh1tl; Adh3-e
Alternate names: alcohol dehydrogenase 1; ADH-A2; class I alcohol dehydrogenase; alcohol dehydrogenase A subunit; alcohol dehydrogenase 1, complex; alcohol dehydrogenase 1 temporal, liver; alcohol dehydrogenase 1, electrophoretic; alcohol dehydrogenase 3, electrophoretic
Map Location: 3 G3 3 64.16 cM
EC Number: 1.1.1.1
Catalytic Activity: An alcohol + NAD(+) = an aldehyde or ketone + NADH.
Cofactor: Name=Zn(2+); Xref=ChEBI:CHEBI:29105; Note=Binds 2 Zn(2+) ions per subunit.;
Similarity: Belongs to the zinc-containing alcohol dehydrogenase family. Class-I subfamily. {ECO:0000305}.
Subcellular Location: Cytoplasm.
Subunit: Dimer of identical or non-identical chains of three types (A, B, C), which are coded by 3 separate genes at different loci.
Tissue Specificity: Expressed at high levels in the liver, small intestine and eye, at moderate levels in kidney, ovary and uterus, and at low levels in the spinal cord, thymus, heart, stomach mucosa, skin and testis. {ECO:0000269 PubMed:7738026}.
KEGG pathways: Chemical carcinogenesis; Glycolysis / Gluconeogenesis
GO function: alcohol dehydrogenase (NAD) activity (IDA); protein homodimerization activity (IPI); zinc ion binding (IEA)
GO process: behavioral response to ethanol (IMP); ethanol catabolic process (IDA); response to retinoic acid (IDA); response to steroid hormone (IDA); response to testosterone (IDA); retinoic acid metabolic process (IMP); retinoid metabolic process (IMP); retinol metabolic process (IMP)
GO component: intracellular (IDA); mitochondrion (IDA)
Domains: Alcohol dehydrogenase GroES-like; Alcohol dehydrogenase superfamily, zinc-type; Alcohol dehydrogenase, C-terminal; Alcohol dehydrogenase, zinc-type, conserved site; GroES (chaperonin 10)-like; NAD(P)-binding domain